benzophenone
Pimephales promelas, Comparative Toxicogenomics Database, MeSH C047723

Interactions in context:
- benzophenone binds to and results in increased activity of ER protein (PMID 18992764)
